Organism: Arabidopsis thaliana

Ligands in cell-cell communication lists:
- PAP3 (Purple acid phosphatase 3): listed by PlantPhoneDB; from IntAct; from BIOGRID

Receptor: KUP6